MFS transporter, DHA1 family, ceroid-lipofuscinosis neuronal protein 7
KEGG ortholog K12307
Symbol: MSFD8, CLN7

[Pathways]
* Lysosome (map04142)

[Diseases]
* Neuronal ceroid lipofuscinosis (H00149)
* Macular dystrophy (H01770)

[Functional classification]
* KEGG Orthology (KO) > Brite Hierarchies > Protein families: signaling and cellular processes > Transporters
* Transporters > Major facilitator superfamily (MFS) > Drug transporters > Drug:H+ antiporter-1 (12 spanner) (DHA1) family

[Genes in model organisms]
* Homo sapiens (human): MFSD8
* Mus musculus (house mouse): Mfsd8
* Drosophila melanogaster (fruit fly): Cln7
* Caenorhabditis elegans (nematode): F14D7.6, mfsd-8
* Rattus norvegicus (rat): Mfsd8
* Danio rerio (zebrafish): mfsd8, mfsd8l1, mfsd8l2

[Cross-references]
* TC: 2.A.1.2.56

[References]
* Sharifi A et al. Expression and lysosomal targeting of CLN7, a major facilitator superfamily transporter associated with variant late-infantile neuronal ceroid lipofuscinosis. Hum Mol Genet 19:4497-514 (2010) doi:10.1093/hmg/ddq381
